Pathway figure: Aberrant MAPK Signaling Offers Therapeutic Potential for Treatment of Ovarian Carcinoma
Paper: Aberrant MAPK Signaling Offers Therapeutic Potential for Treatment of Ovarian Carcinoma. Eva Colic, et al. Onco Targets Ther. 2022;15:1331-1346. PMC9645123, F3

Caption: Treatment strategies for epithelial ovarian carcinoma. (A–E) Treatment regimes described in the text for subtypes of epithelial ovarian cancer in (A) high-grade serous HGSOC, (B) clear cell carcinoma CCC, (C) endometrioid EC, (D) mucinous MOC, and (E) low-grade serous LGSOC with the compounds listed. Compounds in clinical trials are shown with the associated clinical trial numbers from the ClinicalTrials.gov database if applicable. Not available (n/a) refers to compounds involved in studies without clinical support. Molecular targets of each compound affecting RAS/MAPK pathway (blue), receptors (green), and other targets (yellow) are shown.
